The Oligomeric Probable Pore-forming SpoIIA Toxin (SpoIIA) Family (TC 9.A.10)

Transporter Classification Database family. Class 9: Incompletely Characterized Transport Systems; subclass 9.A: Recognized transporters of unknown biochemical mechanism.

SpoIISAB is a toxin-antitoxin module encoded on the chromosomes of Bacillus subtilis and related Bacilli. The SpoIISA toxin targets the cytoplasmic membrane and induces lysis in both B. subtilis and E. coli. However, the precise manner of SpoIISA toxicity is unknown. The N-terminal, transmembrane domain of SpoIISA has three verified TMSs while the C-terminal half of the protein is hydrophilic and localized to the cytoplasmic side of the membrane (Makroczyova J et al, 2014; PMID 25039482). Using truncated SpoIISA constructs, Makroczyova et al (2014) showed that the entire transmembrane domain is required for toxicity. The evidence is consistent with the proposal that the oligomerization of this transmembrane domain is crucial for the activity of SpoIISA, possibly by forming a pore-like structure.